iACB23LX: Novel high-quality model of A. baumannii ATCC 17978 (BioModels MODEL2309120001): Vitamin B6 metabolism
Organism: Acinetobacter baumannii ATCC 17978
11 reactions and 8 genes.

1. Erythrose 4-phosphate dehydrogenase, EC 1.2.1.72
   D-Erythrose 4-phosphate + H2O + Nicotinamide adenine dinucleotide <=> 4-Phospho-D-erythronate + 2 H+ + Nicotinamide adenine dinucleotide - reduced  (cytosol)
   Genes: YP_001084209.1
   Rhea 12056, 12057; KEGG R01825; MetaNetX MNXR97842

2. Erythronate 4-phosphate (4per) dehydrogenase, EC 1.1.1.290
   4-Phospho-D-erythronate + Nicotinamide adenine dinucleotide <=> H+ + Nicotinamide adenine dinucleotide - reduced + 2-Oxo-3-hydroxy-4-phosphobutanoate  (cytosol)
   Genes: YP_001085656.1
   Rhea 18829, 18830; KEGG R04210; MetaNetX MNXR102495

3. O-Phospho-4-hydroxy-L-threonine:2-oxoglutarate aminotransferase, EC 2.6.1.52
   L-Glutamate + 2-Oxo-3-hydroxy-4-phosphobutanoate <=> 2-Oxoglutarate + O-Phospho-4-hydroxy-L-threonine  (cytosol)
   Genes: YP_001085636.2
   Rhea 16573, 16574; KEGG R05085; MetaNetX MNXR102169

4. 4-Hydroxy-L-threonine synthase, EC 4.2.3.1
   H2O + O-Phospho-4-hydroxy-L-threonine => 4-Hydroxy-L-threonine + Phosphate  (cytosol)
   Genes: YP_001083315.2
   Rhea 30659, 30660; KEGG R05086; MetaNetX MNXR95024

5. NAD-dependent threonine 4-phosphate dehydrogenase
   O-Phospho-4-hydroxy-L-threonine + Nicotinamide adenine dinucleotide + H+ => 2-Amino-3-oxo-4-phosphonooxybutyrate; + Nicotinamide adenine dinucleotide - reduced  (cytosol)
   Genes: YP_001086002.1
   KEGG R05681

6. rxn05116
   2-Amino-3-oxo-4-phosphonooxybutyrate; => 3-Amino-2-oxopropyl phosphate; + CO2  (cytosol)
   Genes: YP_001086002.1
   KEGG R07406

7. pyridoxine 5'-phosphate synthase
   3-Amino-2-oxopropyl phosphate; + 1-deoxy-D-xylulose 5-phosphate => Pyridoxine 5'-phosphate + Phosphate + 2 H2O + 2 H+  (cytosol)
   Genes: YP_001085535.1
   KEGG R05838

8. Pyridoxine 5'-phosphate oxidase, EC 1.4.3.5
   O2 + Pyridoxine 5'-phosphate => Hydrogen peroxide + Pyridoxal 5'-phosphate  (cytosol)
   Genes: YP_001086310.1
   Rhea 15149, 15150; KEGG R00278; MetaNetX MNXR102438

9. Pyridoxamine 5'-phosphate oxidase, EC 1.4.3.5
   H2O + O2 + Pyridoxamine 5'-phosphate => Hydrogen peroxide + Ammonium + Pyridoxal 5'-phosphate  (cytosol)
   Genes: YP_001086310.1
   Rhea 15817, 15818; KEGG R00277; MetaNetX MNXR103355

10. Pyridoxine oxidase, EC 1.1.3.12, 1.4.3.5
   O2 + Pyridoxine => Hydrogen peroxide + Pyridoxal  (cytosol)
   Genes: YP_001086310.1
   Rhea 15033, 15034; KEGG R01711; MetaNetX MNXR103363

11. Pyridoxine:NADP+ 4-oxidoreductase, EC 1.1.1.65
   H+ + Nicotinamide adenine dinucleotide phosphate - reduced + Pyridoxal => Nicotinamide adenine dinucleotide phosphate + Pyridoxine  (cytosol)
   Genes: YP_001086258.1
   Rhea 16129, 16130; KEGG R01708; MetaNetX MNXR103366

Genes: YP_001083315.2, YP_001084209.1, YP_001085636.2, YP_001086310.1, YP_001085656.1, YP_001086258.1, YP_001086002.1, YP_001085535.1